Organism: Buchnera aphidicola subsp. Acyrthosiphon pisum (strain APS) (Acyrthosiphon pisum symbiotic bacterium)

Sub-pathway: (R)-lactate from methylglyoxal
Step 2 of 2: Hydroxyacylglutathione hydrolase, gene gloB (BU246), UniProt P57336, EC 3.1.2.6
  an S-(2-hydroxyacyl)glutathione + H2O = a 2-hydroxy carboxylate + glutathione + H(+) [RHEA:21864]
  Cofactors: Zn(2+)
  Function: Thiolesterase that catalyzes the hydrolysis of S-D-lactoyl-glutathione to form glutathione and D-lactic acid.
  Evidence for the pathway: by sequence model

Pathway: methylglyoxal degradation (secondary metabolite metabolism) in Buchnera aphidicola subsp. Acyrthosiphon pisum (strain APS) (Acyrthosiphon pisum symbiotic bacterium).
